Relations of Homo sapiens Protein serine in HumanCyc, through Pathway Commons
The pairs below are inferred automatically from reactions and complexes. Any citations are for those, not for the pair itself.

Protein serine is produced from O-(N-acetyl-beta-D-glucosaminyl)-L-serine residue.
Protein serine is used to produce O-(N-acetyl-beta-D-glucosaminyl)-L-serine residue; O-adenylyl-L-serine(1-) residue; UDP(3-).
Protein serine reacts with GDP-beta-L-fucose(2-); UDP-N-acetyl-alpha-D-glucosamine(2-).